Curated chemical-gene interactions, Comparative Toxicogenomics Database
Organism: Hydra vulgaris

The compound results in increased expression of mRNA:
- CAT (PMID 22521743)

Effects on cell and tissue processes:
- the compound results in decreased regeneration, in Head (PMID 32627281)
- the compound results in decreased regeneration, in Foot (PMID 32627281)

Compound: Hydrogen Peroxide (MeSH D006861)
